RNASE10 (Homo sapiens): relations recorded in Comparative Toxicogenomics Database
Pathway Commons computed the links between genes from records about chemicals. Many just mean that two genes share a chemical or a treatment in the cited papers.

RNASE10 is affected by (+)-catechin [PMID 24763279]; CGP 52608 [PMID 28238834]; aflatoxin B1 [PMID 27153756]; benzo[a]pyrene [PMID 27901495]; sodium arsenite [PMID 25879800].
RNASE10 is in a complex with RORA.